Rcbtb2 mouse PMID:26291700
GO-CAM causal activity model. Organism: Mus musculus.

Activities:
1. activity of Rcbtb2 [PMID 26291700]
   occurs in: bone marrow [PMID 26291700]
   is causally upstream of or within cell population proliferation [PMID 26291700]

2. activity of Rcbtb2 [PMID 26291700]
   occurs in: spleen [PMID 26291700]
   is causally upstream of or within cell population proliferation [PMID 26291700]

3. activity of Rcbtb2 [PMID 26291700]
   is causally upstream of or within lymph node development [PMID 26291700]

4. activity of Rcbtb2 [PMID 26291700]
   is causally upstream of or within digestive tract development [PMID 26291700]

Gene products: Rcbtb2